TOM subcomplex (TOMM7, TOMM22, TOMM40), mitochondrial
Homo sapiens, CORUM

Tom7 is a component of the translocase of the outer mitochondrial membrane (TOM) and assembles into a general import pore complex that translocates preproteins into mitochondria. Tom7 does not require ATP for its import and assembly.

Synonyms: 120-kDa complex (TOM7, TOM22, TOM40); preprotein translocase assembly intermediate complex; TOM7 120K intermediate assembly complex (TOMM7, TOMM22, TOMM40), mitochondrial
Functions: mitochondrion; mitochondrial outer membrane; protein targeting to mitochondrion; mitochondrial transport; protein transmembrane transport; outer mitochondrial membrane protein complex
Cell line: HeLa cells
Purification: blue native page; electrophoretic mobility shift assay
Reference: PMID 12198123

Subunits (3):
- TOMM22 (translocase of outer mitochondrial membrane 22): Mitochondrial import receptor subunit TOM22 homolog
- TOMM40 (translocase of outer mitochondrial membrane 40): Mitochondrial import receptor subunit TOM40 homolog
- TOMM7 (translocase of outer mitochondrial membrane 7): Mitochondrial import receptor subunit TOM7 homolog
